Relations of Homo sapiens PPIL6 in Comparative Toxicogenomics Database, through Pathway Commons
This database curates links between chemicals and genes. Its gene-to-gene pairs are inferred by rule, often only because both genes are linked to the same chemical, so the cited papers may not show a direct effect.

PPIL6 has its expression controlled by NOG [PMID 27188386].
PPIL6 is affected by 17beta-estradiol [PMID 20106945]; 17beta-hydroxy-5alpha-androstan-3-one [PMID 29581250]; 2,3,7,8-tetrachlorodibenzodioxine [PMID 20106945, 33387578]; CGP 52608 [PMID 28238834]; N(alpha)-methyl-L-tryptophan [PMID 31054353]; Rosiglitazone [PMID 25572481]; all-trans-retinoic acid [PMID 17218384, 33167477]; benzo[a]pyrene [PMID 20106945]; bis(2-ethylhexyl) phthalate [PMID 31163220]; bisphenol A [PMID 22576693, 25181051, 31601247]; cyclosporin A [PMID 20106945]; dorsomorphin [PMID 27188386]; niclosamide [PMID 36318118]; paracetamol [PMID 29067470, 33387578]; perfluorononanoic acid [PMID 32588087]; perfluorooctanoic acid [PMID 36326898]; phenobarbital [PMID 19084549]; rotenone [PMID 29955902]; sodium arsenite [PMID 34032870]; trichostatin A [PMID 28542535]; valproic acid [PMID 23179753, 27188386, 29154799].
PPIL6 is in a complex with RORA.